STK24 (Homo sapiens): relations recorded in Comparative Toxicogenomics Database
Pathway Commons computed the links between genes from records about chemicals. Many just mean that two genes share a chemical or a treatment in the cited papers.

STK24 has its expression controlled by ESR2 [PMID 19059307].
STK24 has its state changed by OGA.
STK24 is affected by 17beta-estradiol [PMID 22574217]; 2,3,7,8-tetrachlorodibenzodioxine [PMID 21570461, 22574217]; 4,4'-sulfonyldiphenol [PMID 31601247]; Arsenic Trioxide [PMID 15894607, 20458559]; CGP 52608 [PMID 28238834]; Copper [PMID 31162603]; Selenium [PMID 19244175]; aflatoxin B1 [PMID 22484513, 27153756]; all-trans-retinoic acid [PMID 15894607]; benzo[a]pyrene [PMID 27901495, 30157460]; benzo[a]pyrene diol epoxide I [PMID 19150397, 20382639]; bisphenol A [PMID 31601247, 33376534, 37567409]; bisphenol F [PMID 34186270]; chelator [PMID 31162603]; cinnamaldehyde [PMID 19524605]; cyclosporin A [PMID 20106945]; enzyme inhibitor [PMID 23301498]; fulvestrant [PMID 31601247]; hydrogen peroxide [PMID 18951874]; ivermectin [PMID 32959892]; ozone [PMID 35430440]; paracetamol [PMID 29067470]; phenobarbital [PMID 19159669]; raloxifene hydrochloride [PMID 14699072, 19059307]; sunitinib [PMID 31533062].
STK24 is affected by tamoxifen [PMID 14699072, 19059307]; temozolomide [PMID 31758290]; tert-butyl hydroperoxide [PMID 15336504]; theophylline [PMID 18951874]; urethane [PMID 28818685].
STK24 is in a complex with RORA.